Relations of Homo sapiens KMT2D in PhosphoSitePlus, through Pathway Commons

KMT2D has its phosphorylation controlled by AKT1 [PMID 30943409]; CDK2 [PMID 18847512, 25159151]; SGK1 [PMID 30943409].